Organism: Paenarthrobacter aurescens (strain TC1)

Member: Pyridoxal 5'-phosphate synthase subunit PdxT, gene pdxT (AAur_2301), UniProt A1R728, EC 4.3.3.6, 3.5.1.2
  aldehydo-D-ribose 5-phosphate + D-glyceraldehyde 3-phosphate + L-glutamine = pyridoxal 5'-phosphate + L-glutamate + phosphate + 3 H2O + H(+) [RHEA:31507]
  L-glutamine + H2O = L-glutamate + NH4(+) [RHEA:15889]
  Function: Catalyzes the hydrolysis of glutamine to glutamate and ammonia as part of the biosynthesis of pyridoxal 5'-phosphate. The resulting ammonia molecule is channeled to the active site of PdxS.
  Evidence for the pathway: by sequence model

Pathway: pyridoxal 5'-phosphate biosynthesis (cofactor biosynthesis) in Paenarthrobacter aurescens (strain TC1).
